Automatic matches of the figure's words to Homo sapiens gene names (unchecked): CD14, CD209, STAT6, STAT1, GNLY

Caption: Cells of innate immunity and network of mediators in OA synovitis. Synovitis in osteoarthritis is mainly driven by the activation of innate immunity. This activation is triggered by proinflammatory factors released following the loss of cellular homeostasis. Each type of immunocompetent cell releases mediators to promote/counteract low-grade inflammation. Eosinophils and M2 macrophages exert an anti-inflammatory activity under the modulation of the JAK/STAT signaling pathway and the release of anti-inflammatory cytokines (IL-4, IL-10, IL-13). Thus, boosting these immune cells and the release of their mediators could be useful to re-establish cellular homeostasis and counteract synovitis. In contrast, M1 macrophages, NK cells, DCs, neutrophils, and MCs actively fuel the vicious cycle that keeps low-grade inflammation and synovitis alive, leading to OA progression. The release of proinflammatory mediators (such as IL-1, TNF-α, and ROS) following immune cell activation leads to worsening of synovitis features, cartilage degradation, and bone remodeling. Furthermore, the chemotactic activity of these molecules attracts more immunocompetent cells from the bloodstream, thus corroborating the proinflammatory milieu. Abbreviations: IL, interleukin; CD, cluster of differentiation; NKs, natural killer cells; M2, anti-inflammatory macrophages; M1, proinflammatory macrophages; DCs, dendritic cells; MCs, mast cells; Th, T helper; JAK/STAT, Janus kinase/signal transducer and activator of transcription; MHC, major histocompatibility complex; NF-κB, Nuclear factor kappa-light-chain-enhancer of activated B cells; TLR-2/4, Toll-like receptor 2/4; GNLY, Granulysin; PAR-2, protease-activated receptor 2; FcεRI, high-affinity IgE receptor; C5aR, complement receptor C5a; ROS, reactive oxygen species; MCP-1, Monocyte Chemotactic Protein 1; MMP-13, metalloprotease 13; ECM, extracellular matrix
Paper: Innate Immunity and Synovitis: Key Players in Osteoarthritis Progression. Veronica Panichi, et al. Int J Mol Sci. 2024 Nov;25(22). PMC11594236, F2
Pathway figure: Cells of innate immunity and network of mediators in OA synovitis
